Biosynthesis of cofactors in Corynebacterium striatum
Subsystem of iCstr1115FB23 (BioModels MODEL2304270002), a genome-scale metabolic model of Corynebacterium striatum. It holds 82 reactions and 80 genes.

1. 4-amino-4-deoxychorismate synthase (ADCS), EC 2.6.1.85
   Chorismate + L-Glutamine → 4-amino-4-deoxychorismate + L-Glutamate  (default)
   Genes: I6I72_RS02170

2. 4-aminobenzoate synthase (ADCL), EC 4.1.3.38
   4-amino-4-deoxychorismate → 4-Aminobenzoate + H+ + Pyruvate  (default)
   Genes: I6I72_RS09590 or mltG

3. Dihydropteroate synthase (DHPS2), EC 2.5.1.15
   4-Aminobenzoate + 6-hydroxymethyl-dihydropterin pyrophosphate → Dihydropteroate + Diphosphate  (default)
   Genes: folP or folP

4. Dihydrofolate synthase (DHFS), EC 6.3.2.12, 6.3.2.17
   ATP + Dihydropteroate + L-Glutamate → ADP + 7,8-Dihydrofolate + H+ + Phosphate  (default)
   Genes: folC

5. Dihydrofolate reductase (DHFR), EC 1.5.1.3
   7,8-Dihydrofolate + H+ + NADPH ⇌ NADP+ + 5,6,7,8-Tetrahydrofolate  (default)

6. Formate-tetrahydrofolate ligase (FTHFLi), EC 6.3.4.3
   ATP + Formate + 5,6,7,8-Tetrahydrofolate → 10-Formyltetrahydrofolate + ADP + Phosphate  (default)
   Genes: I6I72_RS00460

7. Methenyltetrahydrofolate cyclohydrolase (MTHFC), EC 1.5.1.15, 3.5.4.9
   H2O + 5,10-Methenyltetrahydrofolate ⇌ 10-Formyltetrahydrofolate + H+  (default)
   Genes: I6I72_RS00460 or I6I72_RS04305

8. Glycine hydroxymethyltransferase, reversible (GHMT2r), EC 2.1.2.1
   L-Serine + 5,6,7,8-Tetrahydrofolate ⇌ Glycine + H2O + 5,10-Methylenetetrahydrofolate  (default)
   Genes: glyA

9. 3-methyl-2-oxobutanoate hydroxymethyltransferase (MOHMT), EC 2.1.2.11
   3-Methyl-2-oxobutanoate + H2O + 5,10-Methylenetetrahydrofolate → 2-Dehydropantoate + 5,6,7,8-Tetrahydrofolate  (default)
   Genes: panB

10. 2-dehydropantoate 2-reductase (DPR), EC 1.1.1.169
   2-Dehydropantoate + H+ + NADPH → NADP+ + (R)-Pantoate  (default)
   Genes: I6I72_RS09290

11. Pantothenate synthase (PANTS), EC 6.3.2.1
   Beta-Alanine + ATP + (R)-Pantoate → AMP + H+ + (R)-Pantothenate + Diphosphate  (default)
   Genes: panC or I6I72_RS09285

12. Pantothenate kinase (PNTK), EC 2.7.1.33
   ATP + (R)-Pantothenate → D-4'-Phosphopantothenate + ADP + H+  (default)
   Genes: coaA

13. 4'-Phosphopantothenate:L-cysteine ligase (PPNCL3), EC 6.3.2.5
   D-4'-Phosphopantothenate + ATP + L-Cysteine → N-((R)-4-Phosphopantothenoyl)-L-cysteine + AMP + H+ + Diphosphate  (default)
   Genes: coaBC

14. Phosphopantothenoylcysteine decarboxylase (PPCDC), EC 4.1.1.36
   N-((R)-4-Phosphopantothenoyl)-L-cysteine + H+ → CO2 + Pantetheine 4'-phosphate  (default)
   Genes: coaBC

15. Pantetheine-phosphate adenylyltransferase (PTPATi), EC 2.7.7.3
   ATP + H+ + Pantetheine 4'-phosphate → Dephospho-CoA + Diphosphate  (default)
   Genes: coaD

16. Dephospho-CoA kinase (DPCOAK), EC 2.7.1.24
   ATP + Dephospho-CoA → ADP + CoA + H+  (default)
   Genes: coaE

17. Methylenetetrahydrofolate dehydrogenase (NADP) (MTHFD), EC 1.5.1.5
   5,10-Methylenetetrahydrofolate + NADP+ ⇌ 5,10-Methenyltetrahydrofolate + NADPH  (default)
   Genes: I6I72_RS04305

18. Glutamyl-tRNA synthetase (GLUTRS), EC 6.1.1.17, 6.1.1.24
   ATP + L-Glutamate + TRNA (Glu) → AMP + L-Glutamyl-tRNA(Glu) + Diphosphate  (default)
   Genes: gltX or gluQRS

19. Glutamyl-tRNA reductase (GLUTRR), EC 1.2.1.70
   L-Glutamyl-tRNA(Glu) + H+ + NADPH → L-Glutamate 1-semialdehyde + NADP+ + TRNA (Glu)  (default)
   Genes: I6I72_RS05295

20. Glutamate-1-semialdehyde aminotransferase (G1SAT), EC 5.4.3.8
   L-Glutamate 1-semialdehyde ⇌ 5-Amino-4-oxopentanoate  (default)
   Genes: hemL

21. Porphobilinogen synthase (PPBNGS), EC 4.2.1.24
   2 5-Amino-4-oxopentanoate → 2 H2O + H+ + Porphobilinogen  (default)
   Genes: hemB

22. Hydroxymethylbilane synthase (HMBS), EC 2.5.1.61, 4.3.1.8
   H2O + 4 Porphobilinogen → Hydroxymethylbilane + 4 Ammonium  (default)
   Genes: hemC

23. Uroporphyrinogen-III synthase (UPP3S), EC 4.2.1.75
   Hydroxymethylbilane → H2O + Uroporphyrinogen III  (default)
   Genes: I6I72_RS05285

24. Uroporphyrinogen methyltransferase (UPP3MT), EC 2.1.1.107
   2 S-Adenosyl-L-methionine + Uroporphyrinogen III → 2 S-Adenosyl-L-homocysteine + Dihydrosirohydrochlorin + H+  (default)
   Genes: cobA

25. Sirohydrochlorin dehydrogenase (NAD) (SHCHD2), EC 1.3.1.76
   Dihydrosirohydrochlorin + NAD+ → 2 H+ + NADH + Sirohydrochlorin  (default)
   Genes: cobA

26. Sirohydrochlorin ferrochelatase (SHCHF), EC 4.99.1.4
   Fe2+ + Sirohydrochlorin → 2 H+ + Siroheme C42H36FeN4O16  (default)
   Genes: cobA or I6I72_RS03470

27. Uroporphyrinogen decarboxylase (uroporphyrinogen III) (UPPDC1), EC 4.1.1.37
   4 H+ + Uroporphyrinogen III → 4 CO2 + Coproporphyrinogen III  (default)
   Genes: hemE

28. Coproporphyrinogen oxidase (O2 required) (CPPPGO), EC 1.3.3.3
   Coproporphyrinogen III + 2 H+ + O2 → 2 CO2 + 2 H2O + Protoporphyrinogen IX  (default)
   Genes: hemW

29. Oxygen Independent coproporphyrinogen-III oxidase (CPPPGO2), EC 1.3.98.3, 1.3.99.22
   2 S-Adenosyl-L-methionine + Coproporphyrinogen III → 2 CO2 + 2 5'-Deoxyadenosine + 2 L-Methionine + Protoporphyrinogen IX  (default)
   Genes: hemW

30. Methionine adenosyltransferase (METAT), EC 2.5.1.6
   ATP + H2O + L-Methionine → S-Adenosyl-L-methionine + Phosphate + Diphosphate  (default)
   Genes: metK or metK

31. Valine transaminase (VALTA), EC 2.6.1.42, 2.6.1.6
   2-Oxoglutarate + L-Valine ⇌ 3-Methyl-2-oxobutanoate + L-Glutamate  (default)
   Genes: I6I72_RS11490

32. Adenylate kinase (ADK1), EC 2.7.4.3
   AMP + ATP ⇌ 2 ADP  (default)
   Genes: I6I72_RS04695

33. Adenylosuccinate synthase (ADSS), EC 6.3.4.4
   L-Aspartate + GTP + IMP → N6-(1,2-Dicarboxyethyl)-AMP + GDP + 2 H+ + Phosphate  (default)
   Genes: I6I72_RS09020

34. Adenylsuccinate lyase (ADSL1r), EC 4.3.2.2
   N6-(1,2-Dicarboxyethyl)-AMP ⇌ AMP + Fumarate  (default)
   Genes: purB

35. L-aspartate oxidase (ASPO6), EC 1.4.3.16
   L-Aspartate + O2 → Hydrogen peroxide + Iminoaspartate  (default)
   Genes: I6I72_RS02880

36. Quinolinate synthase (QULNS), EC 2.5.1.72
   Dihydroxyacetone phosphate + Iminoaspartate → 2 H2O + Phosphate + Quinolinate + H+  (default)
   Genes: nadA

37. Nicotinate-nucleotide diphosphorylase (carboxylating) (NNDPR), EC 2.4.2.19
   2 H+ + 5-Phospho-alpha-D-ribose 1-diphosphate + Quinolinate → CO2 + Nicotinate D-ribonucleotide + Diphosphate  (default)
   Genes: nadC

38. Nicotinate-nucleotide adenylyltransferase (NNATr), EC 2.7.7.1, 2.7.7.18
   ATP + H+ + Nicotinate D-ribonucleotide ⇌ Deamino-NAD+ + Diphosphate  (default)
   Genes: nadD

39. NAD synthase (nh3) (NADS1), EC 6.3.1.5, 6.3.5.1
   ATP + Deamino-NAD+ + Ammonium → AMP + H+ + NAD+ + Diphosphate  (default)
   Genes: nadE

40. Carbamoyl-phosphate synthase (glutamine-hydrolysing) (CBPS), EC 6.3.5.5
   2 ATP + L-Glutamine + H2O + Bicarbonate → 2 ADP + Carbamoyl phosphate + L-Glutamate + 2 H+ + Phosphate  (default)
   Genes: carB and carA

41. Aspartate carbamoyltransferase (ASPCT), EC 2.1.3.2
   L-Aspartate + Carbamoyl phosphate → N-Carbamoyl-L-aspartate + H+ + Phosphate  (default)
   Genes: I6I72_RS00845

42. Dihydroorotase (DHORTS), EC 3.5.2.3
   (S)-Dihydroorotate + H2O ⇌ N-Carbamoyl-L-aspartate + H+  (default)
   Genes: I6I72_RS00840

43. 3,4-Dihydroxy-2-butanone-4-phosphate synthase (DB4PS), EC 4.1.99.12
   D-Ribulose 5-phosphate → 3,4-dihydroxy-2-butanone 4-phosphate + Formate + H+  (default)

44. Riboflavin synthase (RBFSa), EC 2.5.1.78, 2.5.1.9
   4-(1-D-Ribitylamino)-5-aminouracil + 3,4-dihydroxy-2-butanone 4-phosphate → 6,7-Dimethyl-8-(1-D-ribityl)lumazine + 2 H2O + Phosphate + H+  (default)
   Genes: ribH

45. Riboflavin synthase (RBFSb), EC 2.5.1.9
   2 6,7-Dimethyl-8-(1-D-ribityl)lumazine + 2 H+ → 4-(1-D-Ribitylamino)-5-aminouracil + Riboflavin  (default)
   Genes: I6I72_RS00765

46. Riboflavin kinase (RBFK), EC 2.7.1.26
   ATP + Riboflavin + H+ → ADP + FMN C17H19N4O9P  (default)
   Genes: I6I72_RS12355

47. FMN adenylyltransferase (FMNAT), EC 2.7.7.2
   ATP + FMN C17H19N4O9P + H+ → FAD + Diphosphate  (default)
   Genes: I6I72_RS12355

48. FMN reductase (FMNRx), EC 1.5.1.-, 1.5.1.36, 1.5.1.39, 1.5.1.41, 1.5.1.42
   FMN C17H19N4O9P + NADH → Reduced FMN + NAD+ + H+  (default)
   Genes: I6I72_RS13150 or I6I72_RS06655

49. FMN reductase (FMNRx2), EC 1.5.1.-, 1.5.1.38, 1.5.1.39
   FMN C17H19N4O9P + NADPH → Reduced FMN + NADP+ + H+  (default)
   Genes: I6I72_RS06655

50. Ferrochelatase (FCLT), EC 4.99.1.1
   Fe2+ + Protoporphyrin → 2 H+ + Protoheme C34H30FeN4O4  (default)
   Genes: I6I72_RS00555

51. Heme O synthase (HEMEOS), EC 2.5.1.-
   Farnesyl diphosphate + H2O + Protoheme C34H30FeN4O4 → Heme O C49H56FeN4O5 + Diphosphate  (default)
   Genes: I6I72_RS00680

52. GTP cyclohydrolase I (GTPCI), EC 3.5.4.16
   GTP + H2O → 2-Amino-4-hydroxy-6-(erythro-1,2,3-trihydroxypropyl)dihydropteridine triphosphate + Formate + H+  (default)
   Genes: folE

53. Dihydroneopterin triphosphate pyrophosphatase (DNTPPA), EC 3.6.1.67
   2-Amino-4-hydroxy-6-(erythro-1,2,3-trihydroxypropyl)dihydropteridine triphosphate + H2O → Dihydroneopterin monophosphate + H+ + Diphosphate  (default)
   Genes: I6I72_RS08785 or I6I72_RS11320 or I6I72_RS00300 or I6I72_RS01720

54. Dihydroneopterin monophosphate dephosphorylase (DNMPPA), EC 3.6.1.-
   Dihydroneopterin monophosphate + H2O → Dihydroneopterin + Phosphate  (default)
   Genes: I6I72_RS00300 or I6I72_RS08485

55. Dihydroneopterin aldolase reversible (DHNPA2r), EC 4.1.2.25
   Dihydroneopterin ⇌ 6-hydroxymethyl dihydropterin + Glycolaldehyde  (default)
   Genes: folB

56. GTP cyclohydrolase II (25drapp) (GTPCII2), EC 3.5.4.25
   GTP + 3 H2O → 2,5-Diamino-6-(ribosylamino)-4-(3H)-pyrimidinone 5'-phosphate + Formate + 2 H+ + Diphosphate  (default)
   Genes: I6I72_RS00760

57. Diaminohydroxyphosphoribosylaminopryrimidine deaminase (25drapp) (DHPPDA2), EC 3.5.4.26
   2,5-Diamino-6-(ribosylamino)-4-(3H)-pyrimidinone 5'-phosphate + H2O + H+ → 5-Amino-6-(5'-phosphoribosylamino)uracil + Ammonium  (default)
   Genes: I6I72_RS12950 or ribD

58. 5-amino-6-(5-phosphoribosylamino)uracil reductase (APRAUR), EC 1.1.1.193
   5-Amino-6-(5'-phosphoribosylamino)uracil + H+ + NADPH → 5-Amino-6-(5'-phosphoribitylamino)uracil + NADP+  (default)
   Genes: I6I72_RS12950 or ribD

59. Pyrimidine phosphatase (PMDPHT), EC 3.1.3.-, 3.1.3.104
   5-Amino-6-(5'-phosphoribitylamino)uracil + H2O → 4-(1-D-Ribitylamino)-5-aminouracil + Phosphate  (default)
   Genes: I6I72_RS02515

60. Isochorismate synthase (ICHORS), EC 5.4.4.2
   Chorismate ⇌ Isochorismate  (default)
   Genes: I6I72_RS01040

61. 2-succinyl-5-enolpyruvyl-6-hydroxy-3-cyclohexene-1-carboxylate synthase (SEPHCHCS), EC 2.2.1.9
   2-Oxoglutarate + H+ + Isochorismate → 2-succinyl-5-enolpyruvyl-6-hydroxy-3-cyclohexene-1-carboxylate + CO2  (default)
   Genes: menD

62. 2-succinyl-6-hydroxy-2,4-cyclohexadiene 1-carboxylate synthase (SHCHCS3), EC 4.2.99.20
   2-succinyl-5-enolpyruvyl-6-hydroxy-3-cyclohexene-1-carboxylate → 2-Succinyl-6-hydroxy-2,4-cyclohexadiene-1-carboxylate + Pyruvate  (default)
   Genes: menD

63. O-succinylbenzoate-CoA synthase (SUCBZS), EC 4.2.1.113
   2-Succinyl-6-hydroxy-2,4-cyclohexadiene-1-carboxylate → H2O + O-Succinylbenzoate  (default)

64. O-succinylbenzoate-CoA ligase (SUCBZL), EC 6.2.1.26
   ATP + CoA + O-Succinylbenzoate → AMP + Diphosphate + O-Succinylbenzoyl-CoA  (default)
   Genes: I6I72_RS05120 and menE

65. Mannose 1 phosphate guanylyltransferase (MAN1PT), EC 2.7.7.13
   GTP + H+ + D-Mannose 1-phosphate → GDP-D-mannose + Diphosphate  (default)
   Genes: manB

66. NAD kinase (NADK), EC 2.7.1.23
   ATP + NAD+ → ADP + H+ + NADP+  (default)
   Genes: I6I72_RS13525

67. Nucleoside-diphosphate kinase (ATP:UDP) (NDPK2), EC 2.7.4.6
   ATP + UDP ⇌ ADP + UTP  (default)
   Genes: ndk

68. CTP synthase  NH3 (CTPS1), EC 6.3.4.2
   ATP + Ammonium + UTP → ADP + CTP + 2 H+ + Phosphate  (default)
   Genes: I6I72_RS11325

69. Nucleoside-diphosphate kinase (ATP:CDP) (NDPK3), EC 2.7.4.6
   ATP + CDP ⇌ ADP + CTP  (default)
   Genes: ndk

70. CTP synthase (glutamine) (CTPS2), EC 6.3.4.2
   ATP + L-Glutamine + H2O + UTP → ADP + CTP + L-Glutamate + 2 H+ + Phosphate  (default)
   Genes: I6I72_RS11325

71. UTP-glucose-1-phosphate uridylyltransferase (irreversible) (GALUi), EC 2.7.7.64, 2.7.7.9
   D-Glucose 1-phosphate + H+ + UTP → Diphosphate + UDPglucose  (default)
   Genes: I6I72_RS02635

72. Nicotinamidase (NNAM), EC 3.5.1.19
   H2O + Nicotinamide → Nicotinate + Ammonium  (default)
   Genes: I6I72_RS10045

73. Orotidine-5'-phosphate decarboxylase (OMPDC), EC 4.1.1.23
   H+ + Orotidine 5'-phosphate → CO2 + UMP  (default)
   Genes: pyrF

74. UMP kinase (UMPK), EC 2.7.4.14, 2.7.4.22, 2.7.4.4
   ATP + UMP ⇌ ADP + UDP  (default)
   Genes: panC or (pyrH and cmk)

75. Orotate phosphoribosyltransferase (ORPT), EC 2.4.2.10
   Orotidine 5'-phosphate + Diphosphate ⇌ Orotate + 5-Phospho-alpha-D-ribose 1-diphosphate  (default)
   Genes: pyrE

76. Phosphomannomutase (PMANM), EC 5.4.2.8
   D-Mannose 1-phosphate ⇌ D-Mannose 6-phosphate  (default)
   Genes: I6I72_RS11150 or I6I72_RS03490

77. Mannose-6-phosphate isomerase (MAN6PI), EC 5.3.1.8
   D-Mannose 6-phosphate ⇌ D-Fructose 6-phosphate  (default)
   Genes: manA

78. Pyridoxine kinase (PYDXNK), EC 2.7.1.35
   ATP + Pyridoxine → ADP + H+ + Pyridoxine 5'-phosphate  (default)
   Genes: pdxY

79. Thiamine-phosphate diphosphorylase (TMPPP), EC 2.5.1.3
   2-Methyl-4-amino-5-hydroxymethylpyrimidine diphosphate + 4-Methyl-5-(2-phosphoethyl)-thiazole → Diphosphate + Thiamin monophosphate  (default)
   Genes: I6I72_RS12125

80. Thiamine-phosphate kinase (TMPK), EC 2.7.4.16
   ATP + Thiamin monophosphate → ADP + Thiamine diphosphate  (default)
   Genes: I6I72_RS00915

81. Pyridoxal kinase (PYDXK), EC 2.7.1.35
   ATP + Pyridoxal → ADP + H+ + Pyridoxal 5'-phosphate  (default)
   Genes: pdxY

82. Pyridoxal 5-phosphate phosphatase (PYDXPP), EC 3.1.3.74
   H2O + Pyridoxal 5'-phosphate → Phosphate + Pyridoxal  (default)
   Genes: I6I72_RS11180

Genes: I6I72_RS09590, mltG, I6I72_RS02170, I6I72_RS04695, purB, I6I72_RS09020, I6I72_RS12950, ribD, I6I72_RS00845, I6I72_RS02880, carB, carA, hemW, I6I72_RS11325, folC, folB, I6I72_RS00840, folP, I6I72_RS00300, I6I72_RS08485, I6I72_RS08785, I6I72_RS11320, I6I72_RS01720, coaE, I6I72_RS09290, I6I72_RS00555, I6I72_RS12355, I6I72_RS13150, I6I72_RS06655, I6I72_RS00460, hemL, I6I72_RS02635, glyA, I6I72_RS05295, gltX, gluQRS, folE, I6I72_RS00760, I6I72_RS00680, hemC, I6I72_RS01040, manB, manA, metK, panB, I6I72_RS04305, I6I72_RS13525, nadE, ndk, I6I72_RS10045, nadD, nadC, pyrF, pyrE, panC, I6I72_RS09285, I6I72_RS11150, I6I72_RS03490, I6I72_RS02515, coaA, hemB, coaBC, coaD, pdxY, I6I72_RS11180, nadA, ribH, I6I72_RS00765, menD, cobA, I6I72_RS03470, I6I72_RS05120, menE, I6I72_RS00915, I6I72_RS12125, pyrH, cmk, I6I72_RS05285, hemE, I6I72_RS11490